Cd209e
Organism: Mus musculus
Protein name: CD209 antigen-like protein E

Receptors in cell-cell communication lists:
Ceacam1 (Cell adhesion molecule CEACAM1): listed by LIANA mouse consensus
Ceacam2 (Cell adhesion molecule CEACAM2): listed by LIANA mouse consensus